# WDR19
Organism: Homo sapiens
Identifier: Q8NEZ3
Protein name: WD repeat-containing protein 19

Regulation collected from pathway and interaction resources:
1. AR (Androgen receptor) regulates transcription of WDR19 [HTRIdb; PMID 20610535]
2. Binding partners, no direction known: IFT122 [HINT, IntAct; PMID 27932497, 33961781, 36462505, 36775821]; IFT140 [HINT, IntAct; PMID 27932497, 29220510, 36462505, 36775821]

Intercellular roles and location: intracellular, transmembrane